HOXA10: pathway-derived functional interactions
Reactome functional interaction network. Organism: Homo sapiens.

- HOXA10 acts on [expression control] EMX2, IGFBP1, ITGB3.
- HOXA10 is acted on by [expression control] CTBP2, ESR1, TCF12.
- HOXA10 is functionally linked, without direction, to [same complex, shared input] SIRT2.